botulinum toxin type D
Rattus norvegicus, Comparative Toxicogenomics Database, MeSH C096325

Botulinum toxin type D results in increased cleavage of protein:
- Vamp1, Vamp2, Vamp3 (PMID 17666428)

Interactions in context:
- botulinum toxin type D inhibits the reaction [[Capsaicin co-treated with Calcium] results in increased secretion of CALCA protein] (PMID 17666428)
- botulinum toxin type D inhibits the reaction [[Potassium co-treated with Calcium] results in increased secretion of CALCA protein] (PMID 17666428)
